Pyrrolnitrin (cpd09228) in ModelSEED biochemistry

formula C10H6Cl2N2O2, charge 0, mass 256.0; SMILES O=[N+]([O-])c1c(Cl)cccc1-c1c[nH]cc1Cl; InChIKey QJBZDBLBQWFTPZ-UHFFFAOYSA-N

Synonyms: 3-Chloro-4-(2'-nitro-3'-chlorophenyl)pyrrole; 3-Chloro-4-(3-chloro-2-nitrophenyl)pyrrole; 3-chloro-4-(3-chloro-2-nitrophenyl)-1H-pyrrole; 3-chloro-4-(3-chloro-2-nitrophenyl)pyrrole; NSC 107654; NSC-107654; Pyroace; pirrolnitrina

KEGG C12491; MetaCyc CPD-12776; ChEBI 32079

Formed in:
- O2 + 3-chloro-4-(2-amino-3-chlorophenyl)pyrrole <=> 2 H+ + Pyrrolnitrin (rxn22143)
- 2 O2 + H+ + 3-chloro-4-(2-amino-3-chlorophenyl)pyrrole + NADH-P-OR-NOP <=> 2 H2O + Pyrrolnitrin + NAD-P-OR-NOP (rxn45560)
- O2 + H+ + NADH-P-OR-NOP + 3-chloro-4-(3-chloro-2-nitrosophenyl)-1H-pyrrole <=> H2O + Pyrrolnitrin + NAD-P-OR-NOP (rxn45770)
- NADPH + 2 O2 + H+ + 3-chloro-4-(2-amino-3-chlorophenyl)pyrrole => 2 H2O + NADP + Pyrrolnitrin (rxn52221)